Reaction: O2 + a fatty acid = a (2R)-2-hydroperoxyfatty acid
Not balanced or not checked.
Compounds:
- O2 (MNXM735438; chebi:15379), O2, charge 0, SMILES O=O
- a fatty acid (MNXM739618; metacycM:Fatty-Acids), CO2*, charge -1, SMILES [*]C(=O)[O-]
- a (2R)-2-hydroperoxyfatty acid (MNXM740400; metacycM:2R-HYDROPEROXY-FATTY-ACIDS), C2H2O4*, charge -1, SMILES [*][C@@H](OO)C(=O)[O-]

The same reaction in each source database:
- MetaCyc: a fatty acid + dioxygen => a (2R)-2-hydroperoxyfatty acid

Names: fatty acid alpha-dioxygenase
EC numbers: 1.13.11.92 (fatty acid alpha-dioxygenase)
Source identifiers: MetaCyc RXN-4121
MetaNetX MNXR121691
